Transferred to 3.4.21.1
EC 3.4.4.6
Class: Hydrolases > Acting on peptide bonds (peptidases) > Peptidyl peptide hydrolases (deleted sub-subclass)

Comment:
Transferred entry: chymotrypsin B. Now EC 3.4.21.1, chymotrypsin

History:
EC 3.4.4.6 created 1961, deleted 1972
